Possible Homo sapiens genes, matched automatically to the figure's text: HLA-C, HLA-A, HLA-B, CCL2, PFN1, SNX2, VPS45, HSPA1A, RAB7A, IL2RG, BCL2L1, CAPZB, MAP3K13, CFL1, JUN, WAS, RAG2, CALR, CDC42, FOS, VASP, PXN, TNF, FAS

Caption: All pathways were significant enriched in both human COVID-19 patient lung tissues and HCC515 cells with ACE2 inhibitor inhibition. The abnormal gene expression patterns in these pathways were reversed by COL-3 and/or CGP-60474. Blue diamond: down-regulated gene in disease; orange diamond: up-regulated gene in disease; hexagon: pathway; blue line: drug decreases gene expression; orange line: drug increases gene expression; blue/orange line width corresponds to the ability to change gene expression; dark green line: interaction between gene and pathway; diamond size: importance of gene in the disease; hexagon size: importance of pathway in the disease.
Paper: Prediction of repurposed drugs for treating lung injury in COVID-19. Bing He, et al. F1000Res. 2020;9:609. PMC7468567, Figure 4
Pathway figure: Target genes and pathways of COL-3 and CGP-60474 in treating lung injury in COVID-19
